Cobalt
Bos taurus, Comparative Toxicogenomics Database, MeSH D003035

Cobalt binds to protein:
- ALB (PMID 22519414)

Cobalt results in increased activity of protein:
- SOD1 (PMID 16804677)

Interactions in context:
- [Isoniazid analog binds to Cobalt] which binds to ALB protein (PMID 22354161)
- Myristic Acid inhibits the reaction [Cobalt binds to ALB protein] (PMID 22519414)
